RAB31 (Homo sapiens): relations recorded in Comparative Toxicogenomics Database
Gene-to-gene relations here were derived automatically, often by joining two papers through a shared chemical. They need not mean that one gene acts on the other.

RAB31 has its expression controlled by EGF [PMID 24758408]; NOG [PMID 27188386].
RAB31 is affected by (-)-epigallocatechin 3-gallate [PMID 22079256]; 17beta-estradiol [PMID 19167446, 19484750, 19619570, 20660070, 20823114, 21826169 and 2 more]; 2,3,7,8-tetrachlorodibenzodioxine [PMID 17517823, 19619570]; Arsenic Trioxide [PMID 15894607]; Enterolactone [PMID 19167446]; FR900359 [PMID 37730182]; Lactic Acid [PMID 30851411]; N(alpha)-methyl-L-tryptophan [PMID 31054353]; Resveratrol [PMID 19167446]; Vitamin E [PMID 19244175]; afimoxifene [PMID 21233418]; all-trans-retinoic acid [PMID 15498508, 15894607, 16129123, 23724009, 33167477]; antimycin A [PMID 33512557]; atrazine [PMID 22378314]; azoxystrobin [PMID 33512557]; benzo[a]pyrene [PMID 20106945, 21632981, 27901495, 32717239]; benzo[a]pyrene diol epoxide I [PMID 20018196]; bis(2-ethylhexyl) phthalate [PMID 31163220]; bisphenol A [PMID 21826169, 25181051, 26063408, 31601247, 34947998]; bleomycin A5 [PMID 21040473]; bucladesine [PMID 20823114]; carbamazepine [PMID 25979313]; chloroacetaldehyde [PMID 25596134]; chromium(6+) [PMID 30690063]; cidofovir anhydrous [PMID 25596134].
RAB31 is affected by cisplatin [PMID 25596134]; clodronic acid [PMID 25596134]; cobalt dichloride [PMID 19320972, 19376846]; coumestrol [PMID 19167446]; cyclosporin A [PMID 25562108, 27989131]; deguelin [PMID 33512557]; dioxygen [PMID 25596134]; dorsomorphin [PMID 27188386]; entinostat [PMID 26272509, 27188386]; estrogen [PMID 21233418]; fenofibrate [PMID 25596134]; fulvestrant [PMID 31601247]; hydrogen peroxide [PMID 20044591]; ifosfamide [PMID 25596134]; ivermectin [PMID 32959892]; medroxyprogesterone acetate [PMID 20823114]; methylmercury chloride [PMID 23179753, 26272509, 27188386, 28001369]; nickel atom [PMID 24768652, 25583101]; panobinostat [PMID 26272509, 27188386]; phenylmercury acetate [PMID 26272509, 27188386]; potassium chromate [PMID 22079256, 22714537]; progesterone [PMID 20660070]; propanal [PMID 26079696]; pyrimidifen [PMID 33512557]; quercetin [PMID 21632981].
RAB31 is affected by raloxifene hydrochloride [PMID 14699072]; rotenone [PMID 33512557]; silicon dioxide [PMID 25895662]; sodium arsenite [PMID 28589171, 29049844]; sodium dichromate [PMID 17685462]; tamibarotene [PMID 15498508]; tamoxifen [PMID 14699072]; tebufenpyrad [PMID 33512557]; thapsigargin [PMID 29453283]; thifluzamide [PMID 33512557]; trichostatin A [PMID 24935251, 26272509, 27188386]; triclosan [PMID 30510588]; tris(2-butoxyethyl) phosphate [PMID 29024780]; urethane [PMID 28818685]; valproic acid [PMID 17292431, 23179753, 24383497, 24935251, 25064622, 25979313 and 4 more]; vorinostat [PMID 26272509, 27188386]; zoledronic acid [PMID 24714768, 25596134].